Pathway: polypeptide chain elongation
Organism: Nitrosomonas eutropha (strain DSM 101675 / C91 / Nm57)

Class: Protein biosynthesis

Member: Elongation factor P, gene efp (Neut_1302), UniProt Q0AGI0
  Location: Cytoplasm
  Function: Involved in peptide bond synthesis. Stimulates efficient translation and peptide-bond synthesis on native or reconstituted 70S ribosomes in vitro. Probably functions indirectly by altering the affinity of the ribosome for aminoacyl-tRNA, thus increasing their reactivity as acceptors for peptidyl transferase.
  Evidence for the pathway: by sequence model
